Proteins encoding the CAF and tumor stroma-associated genes from seven different epithelial tumors share common involvement in the MAPK signaling pathway and focal adhesion
Prognostic gene-expression signature of carcinoma-associated fibroblasts in non-small cell lung cancer. Roya Navab, et al. Proc Natl Acad Sci U S A. 2011 Apr 26;108(17):7160-7165. PMC3084093, Fig. 4

Proteins encoding the CAF and tumor stroma-associated genes from seven different epithelial tumors share common involvement in the MAPK signaling pathway and focal adhesion. CAF/tumor stroma characteristic gene signatures from seven studies were mapped to PPIs. In the resulting PPI network, 55 proteins interacting with multiple NSCLC stroma and CAF proteins identified in this study (NSCLC; top) and additional tumor stroma/CAF studies from breast cancer, cholangiocarcinoma (CCA), and basal cell carcinoma (BCC) show significant enrichment in focal adhesion and the MAPK pathway (P = 1.7 × 10−4 and P = 7.7 × 10−4, respectively). Shapes (nodes) represent proteins, and lines (edges) indicate physical PPIs, colored based on annotation to KEGG focal adhesion (hsa04510; yellow). PPI network was visualized with NAViGaTOR 2.1.14; indirectly linked proteins and interactions are faded-out to reduce image complexity.

Text mining of the figure suggests these Homo sapiens genes: SHC1, ITGA4, PRKACA, VWF, TGFBR2, ITGB1, CTNNB1, PDGFA, PIK3R1, EGFR, TGFBR1, ERBB2, ACTB, TRAF2
